Valproic Acid (part 1 of 3)
Rattus norvegicus, Comparative Toxicogenomics Database, MeSH D014635

Valproic Acid results in decreased expression of mRNA:
- Abca3, Abl2, Ablim1, Acan, Acvr1c, Adam12, Adam33, Adamts8, Adcy1, Adcy9, Adgrf5, Adra1a, Adra1d, Aff2, Aff3, Ago3, Agrn, Ahi1, Akr1c8, Alg10, Ankrd52, Ar, Arfgef3, Arhgap26, Arhgap5, Arhgef5, Asap2, Ash1l, Atp2b4, Atp8a2, Atxn1, Bbx, Bdp1, Bicd1, Birc6, Bltp1, Bmpr2, Brwd3, Bsn, C3, Fam194c, Cacna1c, Cacna1e, Cacna1g, Cacna1h, Cacna1i, Camk1g, Camk4, Cbl, Cbln4, Ccdc157, Ccdc180, Ccdc88a, Cd93, Cdh4, Cdkl5, Cdyl2, Celsr2, Celsr3, Cemip, Cemip2, Cep131, Cep350, Cgnl1, Chd5, Chd9, Chpf2, Clstn2, Cntnap5b, Cobll1, Col17a1, Col19a1, Col25a1, Col4a1, Col4a2, Col4a4, Cpt1b, Creb1, Crybg1, Csmd1, Csmd2, Csmd3, Csrnp3, Cyyr1, Dcc, Dcp2, Dgkh, Dlgap2, Dmxl1, Dnah9, Dnmt1, Doc2b, Dok6, Dscaml1, Dst, Dusp4, Dync1h1, Efna5, Egr1, Egr3, Egr4, Eml5, Eml6, Epha6, Ephb2, Erbb4, Etv5, Exph5, Fam135b, Fat1, Fat3, Fbln2, Fbln5, Fgd4, Flt1, Fmn1, Fosb, Fras1, Frem2, Fsd1l, Fut9, Fzd3, Gabrb1, Galnt9, Gan, Gfod1, Gna14, Gne, Gprin3, Gramd1b, Grik3, Grin2a, Grin2b, Grm3, Gucy1a2, Gypc, Hcn1, Hectd4, Hecw1, Heg1, Herc1, Hivep2, Hivep3, Homer1, Hook3, Hunk, Hydin, Hyou1, Igf1r, Igsf9b (PMID 29427782)
- Il1rapl1, Inhba, Ino80d, Insr, Ints1, Iqgap2, Irs2, Itga1, Itgb8, Itpr3, Jmjd7, Kcna2, Kcna3, Kcnd3, Kcng1, Kcnh5, Kcnh7, Kcnj6, Kcnk9, Kcnma1, Kcnq3, Kcns1, Kcnt1, Kctd16, Kdm5a, Kdm7a, Kiaa1549, Kiaa1614, Kif21b, Kif26b, Klf12, Klf13, Klhdc7a, Klhl11, Klhl3, Kmt2a, Kmt2d, Lancl3, Lcor, Lifr, Lnpep, Lonrf2, Lpp, Lrba, Lrfn2, Lrp1, Lrp1b, Lrrc7, Lrrc8c, Lsm11, Ltbp2, Macf1, Maml3, Map1a, Map2, Map3k2, Mast3, Mast4, Mdn1, Mecp2, Megf10, Mest, Mga, Mgat5, Mir212, Mmp16, Mmp9, Mmrn2, Mrtfb, Mtcl1, Myo9a, Nav1, Nbeal1, Ncam2, Ncan, Ncapg2, Nexmif, Nos1, Npas4, Nptx1, Ntrk3, Nup214, Oprm1, Or8s8, Otof, Pcdh1, Pcdh11x, Pcdh19, Pcdh7, Pclo, Pde10a, Pde7b, Pdia2, Pdzd2, Pecam1, Pex11a, Pex5l, Pgap1, Phc3, Phip, Pim1, Plag1, Plec, Plxna1, Plxna2, Plxna4, Podxl, Ppp1r9a, Prag1, Prdm11, Prex2, Prp2l1, Psd3, Ptar1, Ptpn4, Ptprb, Ptprj, Purb, Nectin1, Rbm15, Rc3h1, Rc3h2, Reln, Rem2, Rflnb, Rfx3, Rgs22, Rictor, Rif1, Ro60, Robo3, Rora, Ryr1, Ryr2, S1pr3, Scai, Scn8a, Scube1, Sdk2, Sema3g, Serinc2, Setbp1, Sez6l, Sgsm1, Shank2, Shc3, Shroom4, Slc12a5, Slc16a7, Slc1a2 (PMID 29427782)
- Slc24a2, Slc38a5, Slc39a12, Slc4a7, Slc4a8, Slc7a1, Slc7a14, Slc8a1, Slc9a5, Slc9a7, Slit1, Slit3, Smg1, Sorcs3, Sorl1, Sowahb, Sox18, Spry4, Srcap, Srgap3, St6gal2, Stxbp5l, Sucnr1, Sv2c, Syne2, Synpo, Tagln, Tanc2, Taok1, Tbc1d16, Tek, Tenm4, Tet1, Tex15, Tgm2, Thsd7a, Tll2, Tln2, Tm4sf1, Tmem132c, Tmem200b, Tnpo1, Tnr, Tns1, Trank1, Trim9, Trip11, Trps1, Trrap, Ttbk1, Ttbk2, Ttc28, Ubash3b, Ubr4, Unc13b, Unc5b, Unc5c, Unc5d, Unc80, Vps13a, Vps13c, Vsig10l, Wdfy3, Wdr90, Wnk3, Xkr4, Xylt1, Zap70, Zbtb16, Zbtb20, Zbtb41, Zc3h12c, Zdhhc21, Zfp319, Zfp52, Zfp704, Zfp804b, Zfp831, Zmiz1, Zzef1 (PMID 29427782)
- Actrt3, Adam5, Afp, Alpk2, Apold1, Atp5mk, Bco2, C1qtnf7, C9h6orf132, Ccdc144b, Ccl11, Cd14, Cd300e, Cd52, Cd74, Cdh1, Cdnf, Cerkl, Chrna2, Chst13, Cidea, Cimap2, Col13a1, Col28a1, Cpa6, Crip1, Cxcl10, Cxcl17, Cxcl9, Cyp4b1, Dbil5, Dmp1, Dnase1l2, Egr2, Esrrb, Exoc3l4, Ezhip, Gdf15, Gdf5, Gpr171, Gpr65, Grap2, Gxylt2, Hcar1, Ifi27l2a, Ifitm1, Ifne, Il25, Il2rb, Inca1, Drc11l, Itgb7, Klf4, Klhl30, Knstrn, Lilra5, Lpar3, Lrit3, Lrrd1, Mcoln3, Mis18bp1, Mlkl, Moap1, Mybpc1, Myocd, Nags, Nkx6-1, Nrg4, Ntf4, Nup62cl, Odf4, Oip5, Or52u1, Otogl, Otop3, Paip2l1, Prss57, Ptges, Pycr1, Rab19, Rhd, Rhod, Rpl18al1, RT1-Ba, RT1-Bb, S100a6, Sgk1, Shcbp1l, Slc10a5, Slc5a1, Slc9a3, Srarp, Svopl, Tbx3, Thbs2, Tmem252, Tmem71, Tnfrsf14, Trpm8, Tsks, Tubb1, Tyr, Vom2r35, Wfikkn2, Wnt10a, Wnt6, Yju2l1, Zfp541, Zpbp2, Zscan10 (PMID 35594946)
- Acsl4, Akr1c14, Apoe, Arc, Ascl1, Atp2b1, Atp2b2, Bak1, Barhl2, Bcas1, Cebpb, Chrm2, Cited1, Clstn3, Dao, Dapk3, Dpysl4, Fes, Fyn, Gnb4, Gng7, Grid2ip, Kcnh2, Lhx5, Lpar1, Mag, Med1, Met, Prkch, Ret, Robo1, Sema3b, Sema4g, Six4, Slc6a4, Slc8a3, Snw1, Sox2, Sox9, Stx3, Syt4, Tead3, Tenm3, Tfap2c, Vgf, Vsx1, Wdpcp (PMID 33150595)
- Abcb1a, Azin1, Bdnf, Cryab, Ddx52, Dlat, Gjb6, Grem1, Hba-a2, Hbb-b1, Heph, Hk1, Il6r, Lsamp, Mt1a, Mt2, Omd, Rasd1, Rhoa, S100a10, Slc1a3, Sncg, Sstr2, Sult1a1, Synj2, Tle3, Tsc22d3, Vdac1, Wnt4 (PMID 23665938)
- Adamts1, Cd47, Ccn1, Dixdc1, Dnah1, Dynlrb2, Foxj1, Hlx, Hspa8, Kif11, Msx1, Notch1, Prdm8, Scn1b, Slc45a3, Tnfrsf11b, Xcl1 (PMID 34779009)
- Abcc2, Fbxw5, Fkbp11, Hsp90b1, Nup210, Pdia6, Prkab1, Psmb8, Psmb9, Socs2, Tap1, Tph1 (PMID 21318169)
- Cyp1a2, Cyp2e1, Cyp3a23-3a1, Cyp4a1, Enpep, Ephx2, F10, G6pc1, Hsp90aa1, Nucleolin, Slc22a7, UGT1A6 (PMID 17381134)
- Abcc1, Abcc3, Abcc4, Slc22a4, Slc7a5, Slco2a1, Slco2b1, Slco4a1 (PMID 32437819)
- Gabra6, Gabrq, Gad1, Grm4, Grm5, Slc17a8 (PMID 32428529)
- Chrnb2, Dpysl3, Gria3, Myc, Pvalb (PMID 31085223)
- Abcb11, Nr1h4, Slc10a1, Slco1a1 (PMID 27765674)
- Cyp1a1, Dcn, Gsta5, Nqo1 (PMID 17202759)
- Fasn, Pcna, Pklr, Slc2a5 (PMID 19224547)
- Gabrd, Grin1, Nefh, Nefl (PMID 19651682)
- Gad2, Gsk3b, Vldlr (PMID 19359144)
- Htr5b, Nlgn3 (PMID 30404997)
- Ace2 (PMID 32808185)
- Btg2 (PMID 25596134)
- Cd151 (PMID 11682256)
- Gfap (PMID 22954530)
- Gnpat (PMID 29877216)
- Nfkbib (PMID 35543257)
- Penk (PMID 17497229)
- Snap25 (PMID 27693314)
- Th (PMID 18976638)
- Uchl1 (PMID 32526256)

Valproic Acid affects the splicing of mRNA:
- 4933427D14Rikl, Abca5, Abcb10, Abcc9, Abl2, Ablim1, Acaa2, Acap2, Acbd4, Actn1, Adcy1, Adgra2, Adgrf5, Aff2, Aff4, Agap1, Agap2, Ago2, Ago3, Ahnak, Akap11, Akap6, Akap9, Aldh1b1, Alms1, Ank1, Ank3, Ankfy1, Ankrd10, Ankrd28, Antxr1, Ap5m1, Apc, Arap2, Arfgef1, Arfgef2, Arfgef3, Arhgap21, Arhgap32, Arhgap35, Arhgap5, Arhgef17, Arid2, Armcx4, Arpp19, Arpp21, Asap1, Ash1l, Asxl2, Atad2b, Atm, Atox1, Atp1a2, Atp2b1, Atp2b2, Atp5f1c, Atp7a, Atrx, Atxn7l2, Aurkaip1, Avl9, Bbx, Bcl9l, Bdp1, Bicd1, Birc6, Bmpr2, Bpnt2, Brwd1, Brwd3, Bsn, Btaf1, Btbd7, C2cd5, Cacna1a, Cacna1c, Cacna1e, Cacna2d1, Cacna2d2, Cacnb4, Cadm2, Camk2a, Camk4, Camkk2, Camta2, Ca11, Carm1, Caskin1, Cbl, Ccdc152, Ccdc186, Ccdc50, Ccdc88a, Ccnt2, Ccser2, Cdc42bpa, Cdh12, Cdk12, Celf2, Celf5, Celsr2, Celsr3, Cep170b, Cep350, Cep85l, Cfap69, Cfp, Chd2, Chd3, Chl1, Chpf2, Chrnb2, Cic, Clmn, Cltc, Col19a1, Col4a1, Col4a2, Cpd, Cpeb2, Cpeb4, Cplx2, Cpsf6, Cracd, Creg2, Cspg4, Csrnp3, Cstf2, Cux1, Cxadr, Cxcl12, Cxhxorf38, Daam2, Dab2ip, Dcaf11, Dcbld2, Dcc, Dclk1, Dennd1b, Dennd4a, Dgkb, Dgkd, Dgkh, Dgkz, Dhrs1, Dio2, Dlg2, Dlgap2, Dmpk, Dmxl1 (PMID 29427782)
- Dmxl2, Dnmt3a, Dnpep, Dok6, Dot1l, Dpp8, Edem3, Eea1, Eef1akmt2, Elovl1, Emid1, Eml5, Epas1, Epha6, Epm2aip1, Erbb4, Erbin, Etnk1, Evi5, Fam120c, Fam135b, Fancc, Farp1, Fat1, Fat4, Faxc, Fbxo42, Fbxo9, Fdps, Fgd4, Fgf12, Flnb, Fmn1, Fn1, Fnbp1l, Foxo3, Frmpd4, Fsd1l, Fut9, Gabrb1, Gabrb2, Gcc2, Gls, Golga3, Golgb1, Gpr26, Gria2, Grid2ip, Grin2a, Grin2b, Grin2c, Grm3, Grm5, Grm7, Gucy1a2, Haus6, Hectd1, Hecw1, Hecw2, Heg1, Helz, Hipk1, Hipk2, Hipk3, Homer1, Hook3, Hyal3, Hycc2, Ids, Igf1r, Ildr2, Ino80d, Inpp4a, Insr, Iqgap1, Iqsec2, Iqsec3, Itga1, Itgb8, Itpr1, Itpr2, Itsn1, Itsn2, Jade1, Jakmip1, Jakmip3, Jmjd1c, Kalrn, Kank1, Kat6a, Kcna2, Kcna3, Kcnh5, Kcnh7, Kcnq2, Kcnq3, Kcnt1, Kctd16, Kdelr2, Kdm5a, Kdm7a, Kif13b, Kif1a, Kif1c, Kif21b, Kif5a, Kif5c, Kifc2, Klhl28, Ksr2, Lamc1, Lancl3, Larp1, Leng8, Lig4, Lingo1, Lmbrd2, Lmtk2, Lonrf2, Lrrc7, Luc7l2, Lyst, Magi3, Map1a, Map1b, Map2, Map3k2, Map4k4, Map9, Mast2, Mcf2l, Mdm4, Mecp2, Med13, Megf9, Mfap3l, Mga, Mib1, Mical2, Mical3, Mindy2, Mir138-1, Mir421, Mir770, Mirlet7c-2, Mllt6, Mmp16, Mobp, Mon2, Mprip (PMID 29427782)
- Mtcl2, Myo18a, Myo6, Myo9a, Myrip, Mysm1, Naip5, Nav1, Nav2, Ncam2, Ncoa2, Ncor1, Ndst1, Ndufa10, Nek9, Neurl1, Nexmif, Nfat5, Nfia, Nfib, Nid1, Nktr, Nlgn3, Nr2c2, Nrcam, Nrxn1, Nrxn2, Nsd1, Nsd3, Ntrk2, Nwd1, Nwd2, Nxf1, Nyap2, Olfm1, Pacs2, Pacsin1, Pag1, Pak3, Pank3, Paxbp1, Pbx1, Pcdh17, Pcdh19, Pcdh7, Pclo, Pcnx1, Pdpk1, Pds5a, Pds5b, Pdzd2, Peg3, Pex5l, Pgap1, Pgm2l1, Phc3, Phf20l1, Phip, Phldb1, Phlpp2, Phpt1, Pikfyve, Plag1, Plch2, Plcxd2, Plec, Plekha6, Plxdc2, Plxna1, Plxna2, Pnisr, Pnkd, Podxl, Ppp1r12b, Ppp1r16b, Ppp1r9a, Prex1, Prex2, Prickle2, Prp2l1, Prr14l, Prrc2a, Prrc2b, Prrc2c, Psd2, Psd3, Psmd11, Psme4, Ptar1, Pten, Ptpn4, Ptprb, Ptprd, Ptprn, Ptprt, Pum1, Purg, Pusl1, Qser1, R3hdm1, Rab36, Rabep1, Rabgap1l, Rai1, Ralgapa1, Ranbp2, Rap1gap2, Rapgef1, Rapgef2, Raph1, Rasal2, Rasgrf2, Rbm33, Rc3h1, Rc3h2, Rdh16, Reps2, Resf1, Rev3l, Rfx3, Rfx7, Rgl2, Rictor, Rif1, Rimbp2, Rims1, Rnf213, Ro60, Rock1, Rock2, Rorb, Rpgrip1l, Rps6ka3, Rsf1, Sacs, Sash1, Sbf2, Scaf1, Scai, Scn1a, Scn8a, Sec22a, Secisbp2l, Selenop, Sema5a, Sema6a, Serpinc1, Sesn3, Setd5, Setd7 (PMID 29427782)
- Setx, Sf3b1, Sfpq, Sgip1, Sh2d1a, Sh3glb1, Sh3glb2, Shank1, Shank3, Shc3, Shprh, Sim2, Skil, Slc13a3, Slc16a7, Slc1a2, Slc23a2, Slc24a2, Slc25a36l1, Slc37a3, Slc39a10, Slc4a4, Slc4a7, Slc4a8, Slc6a6, Slc7a11, Slc8a1, Slc9a7, Slk, Smarca2, Smarcc2, Smg1, Snap25, Sned1, Mtcl1, Son, Sorcs1, Sox2, Spag9, Speg, Sptan1, Sptb, Sptbn1, Sptbn2, Sptbn4, Srcap, Srcin1, Srgap3, Srrm2, Srrm3, St6gal2, Ston2, Stox2, Strbp, Stxbp5l, Sugp2, Syngap1, Syt7, Tacc1, Taf1, Tanc2, Taok1, Tasor, Tbc1d9, Tbl1xr1, Tcf4, Tcp11l1, Tet1, Tet2, Tet3, Thoc2, Thra, Thsd4, Thsd7a, Tia1, Tiam1, Tjp1, Tle3, Tln2, Tmem178b, Tmem245, Tmf1, Tnik, Tnpo1, Tnr, Tnrc18, Tnrc6b, Tns1, Togaram1, Tomm70, Tpr, Tra2a, Traf3, Trak1, Trank1, Trappc2, Trim2, Trim44, Trio, Trip11, Trpc5, Trpm3, Trpm7, Trps1, Tsc22d1, Tsc22d2, Tspoap1, Ttbk1, Ttbk2, Ttc14, Ttc28, Ttll4, Tulp4, U2surp, Ube3a, Ubn2, Ubr1, Ubr3, Ubr5, Unc13b, Unc5c, Usp24, Usp31, Usp9x, Vcf2, Vcl, Vcpip1, Wdtc1, Wnk1, Wnk3, Xiap, Xkr4, Xkr6, Xrn1, Ylpm1, Zbtb41, Zbtb44, Zc3h11a, Zc3h7b, Zcchc7, Zdbf2, Zdhhc21, Zeb2, Zfc3h1, Zfhx4, Zfp106, Zfp182, Zfp236, Zfp266, Zfp292 (PMID 29427782)
- Zfp365, Zfp386, Zfp54, Zfp609, Zfp638, Zfp704, Zfp831, LOC102546572, Zfyve28, Zmym2, Zranb2, Zyg11b, Zzef1 (PMID 29427782)

Valproic Acid results in increased expression of mRNA:
- Abca6, Adamts14, Adrb3, Adss1, Agbl4, Agtr2, Ahsg, Akr1d1, Alb, Alox12, Ankrd23, Ankub1, Apob, Apobec3, Apoc3, Apoh, Artn, Baat, Bbox1, Bhmt, Birc5, Bloc1s3, C9, Camk2n2, Ca9, Cd70, Cep72, Cfap221, Chrnb4, Ckm, Clec4a1, Col6a5, Colec11, Crp, Cyp1a2, Cyp2a3, Cyp2c13, Cyp2c22, Cyp2c23, Cyp2c6, Cyp2e1, Cyp39a1, Cyp3a18, Cyp3a2, Dhh, Dnah14, Drc7, En2, Epha10, Eqtn, Ermap, F2, F9, Sack1f, Fbp2, Fcrla, Fga, Fgb, Fgg, Fzd5, Gc, Gchfr, Gckr, Gfral, Gp1bb, Gpr18, Gsta5, Gsx2, Gucy2g, Hpx, Hrg, Hsd17b2, Inhca, Itih1, Itih4, Kcna7, Kynu, Lbhd2, Lrrc38, Mat1a, Mdfi, Mesp2, Mmrn1, Msx2, Mup5, Napsa, Ndufv3-ps1, Nox1, Noxred1, Nr0b1, Nrtn, Ntsr1, Oaz3, Ocm, Olr59, Pck1, Pigc, Pigr, Pnpla1, Ppp1r17, Prdm12, Prodh2, Prss56, Pzp2, Rab42, Rack1, Rdh12, Rpl17-ps17, Rpl3l, Rsph6a, Rup2, Rxfp2, Serpina1, Serpina3c, Serpinc1, Shisal2b, Slc13a1, Slc27a5, Slc38a8, Slc39a4, Smyd1, Snrpc, Sp6, Spata46, Spsb2, Srm, Sult1e1, Sult2a1, Tafa4, Tat, Tcf23, Terc, Tg, Ticrr, Tnnc2, Trim54, Ugt2b15, Vax2, Vom2r77, Vwa2, Zfp93 (PMID 35594946)
- Aamdc, Abi3bp, Ada, Aebp1, Agtr1a, Ankrd37, Aqp1, Asgr2, Ccdc77, Ccl19, Ccn5, Cd44, Cdc42ep5, Cdh1, Cdkn1c, Ch25h, Ciart, Cpxm2, Crot, Dsn1, Ecrg4, Efemp1, Egfem1, Fam229b, Fgl2, Fmo1, Fmo3, Fxyd3, Gnb3, Gng14, Gpr149, Gpr6, Hpdl, Igf2, Itgb4, Ltc4s, Mccc2, Mpzl2, Mrgprf, Nit2, Nppa, Olfml3, Oprk1, Pcdhb8, Pcolce, Pdzd9, Prg4, Ptgds, Rarres1, Rbp1, Rfc4, Rnase4, Rpp38, Rps10l1, Rps9, Rspo1, Sdsl, Sec23b, Serpinb1a, Serpinf1, Serping1, Slc16a12, Slc22a3, Slc47a1, Sult1a1, Tgfbi, Trem2, Txnip, Wfikkn2, Wnt6 (PMID 29427782)
- Aktip, Aldoa, Bax, Cct6a, Cdc34, Cyld, Dnaja1, Dnaja2, Dnaja4, Fkbp4, RT1-DMa, RT1-DMb, Hsp90aa1, Hsp90ab1, Hspa1b, Hspa4, Hspa8, Hspa9, Hspb1, Hspd1, Hspe1, Hsph1, Igfbp2, Map1lc3a, Map1lc3b, Pdcl, Pfdn2, Pias3, Ppig, Ppil3, Ppp1r15a, Psma1, Psma2, Psma4, Psma5, Psma6, Psma7, Psmb1, Psmb2, Psmb3, Psmb4, Psmb5, Psmb6, Psmc1, Psmc2, Psmc3, Psmc4, Psmc5, Psmd1, Psmd13, Psmd2, Psmd4, Psme4, Tap2, Ube2d2, Ufsp2, Vegfb (PMID 21318169)
- Aard, Acat2, Actb, Adcy5, Adgrl1, Adora2a, Apod, Asic4, Cd59b, Cdk16, Cnp, mt-Co1, Cyb5a, mt-Cytb, Dbp, Drd1, Drd2, Fah, Gabarap, Gamt, Gna11, Gpr88, Gucy1a1, Hs3st1, Klk6, Lpar1, Map1a, Mobp, Mog, Nat8f3, Nat8f5, Neu2, Ninj2, Nr1d1, Nr1d2, Pcp4, Pde10a, Penk, Pnlip, Rasd2, Rgs4, Rgs9, Selenow, Serinc5, Tspan2, Ugt8 (PMID 23665938)
- Abcc3, Akr7a3, Aldh1a1, Cyp1a1, Ephx1, Gsta2, Gstm1, Gstm2, Igf1, Me1, Nqo1, St13, Txnrd1, Ugdh, Ugt1a1, Ugt2b1 (PMID 17381134)
- Aldh1a2, Atp6ap2, Chrdl1, Cxcl12, Dbi, Epha4, Foxc1, Gad1, Gal, Glra1, Grin3b, Hdac4, Hes5, Lgals1, Neurod1, Ogt (PMID 34779009)
- Adcy7, Gabbr1, Gabrq, Glul, Grik3, Grik4, Grin2b, Grin2c, Grm4, Grm7, Itpr3, Prkaca, Slc17a7, Slc1a6 (PMID 32428529)
- Acox2, Cpt1a, Cyp4a1, Fabp1, G6pd, Gpam, Ppara, Top2a (PMID 19224547)
- Abcb1a, Abcc5, Slc22a5, Slc29a1, Slc7a8, Slco2a1 (PMID 32437819)
- Abcb4, Abcc4, Abcg2, Abcg5, Abcg8, Nr1i2 (PMID 27765674)
- Bmp2, Bmp4, Dmp1, Dspp (PMID 23562654)
- Cyp2b15, Cyp2b2, Cyp4a1 (PMID 19850644)
- Nr4a2, Pitx3, Slc6a3 (PMID 28743636)
- Cd36, Spink1 (PMID 28138970)
- Fgf2, Prom1 (PMID 28693025)
- Gria1, Kit (PMID 31085223)
- Hes1, Notch1 (PMID 29968957)
- Il1b, Tnf (PMID 30404997)
- Il6, Mapk9 (PMID 35543257)
- Wnt1, Wnt2 (PMID 20734317)
- Bag1 (PMID 15872096)
- Cxcl10 (PMID 17202759)
- Dab1 (PMID 19359144)
- Gfap (PMID 19360904)
- Hoxa1 (PMID 16989981)
- Mir134 (PMID 29510222)
- Nes (PMID 19651682)
- Slc1a2 (PMID 19924110)
- Th (PMID 18976638)
- Tmprss2 (PMID 32808185)

Valproic Acid results in increased methylation of promoter:
- Acsl4, Akr1c14, Apoe, Arc, Ascl1, Atp2b1, Atp2b2, Bak1, Barhl2, Bcas1, Cebpb, Chrm2, Cited1, Clstn3, Creb1, Dao, Dapk3, Dpysl4, Fes, Fyn, Gnb4, Gng7, Grid2ip, Kcnh2, Lhx5, Lpar1, Mag, Med1, Met, Prkch, Pvalb, Ret, Robo1, Sema3b, Sema4g, Six4, Slc6a4, Slc8a3, Snw1, Sox2, Sox9, Stx3, Syt4, Tead3, Tenm3, Th, Vgf, Vsx1, Wdpcp (PMID 33150595)

Valproic Acid results in increased expression of protein:
- Casp3, Ifng, Nos2, Rela (PMID 29968957)
- Calr, Hsp90b1, Hspa5 (PMID 16236328)
- Camk2d, Grin2a, Grin2b (PMID 17675408)
- Bmp2, Tp53 (PMID 23562654)
- Fgf2, Prom1 (PMID 28693025)
- Il1b, Il6 (PMID 32240654)
- Tnf, Tnfsf11 (PMID 18455911)
- Wnt1, Wnt2 (PMID 20734317)
- ABCB1 (PMID 15569486)
- Bag1 (PMID 15872096)
- Bdnf (PMID 17442489)
- Cgn (PMID 15634758)
- Ctnnb1 (PMID 12942141)
- Gata3 (PMID 19428696)
- Gfap (PMID 19360904)
- Ntf3 (PMID 17512948)
- Ptgs2 (PMID 35543257)
- Slc6a3 (PMID 28743636)
- Th (PMID 18976638)

Valproic Acid results in decreased expression of protein:
- Adrb1, Drd2 (PMID 16478526)
- Becn1, Map1lc3a (PMID 35254616)
- Cldn1, Tjp1 (PMID 32240654)
- Dab1, Vldlr (PMID 19359144)
- Gria1, Gria2 (PMID 18171924)
- Cat (PMID 37357844)
- Gad1 (PMID 30404997)
- Gfap (PMID 18585900)
- Gpt (PMID 17994530)
- Il4 (PMID 36535311)
- Nefh (PMID 19651682)
- Pde4a (PMID 20222156)
- Rora (PMID 33991534)
- Slc17a7 (PMID 17507170)
- Snap25 (PMID 27693314)
- Th (PMID 18976638)
- Tjp2 (PMID 31368504)
- Tnfrsf11b (PMID 18455911)
- Uchl1 (PMID 32526256)

Valproic Acid results in increased activity of protein:
- Alpl, Got1, Gpt (PMID 35543257)
- Ache, Ada (PMID 34309959)
- Mpo (PMID 25304967)
- Pepd (PMID 34309930)
- Plat (PMID 23378038)
- Xdh (PMID 32662911)

Valproic Acid affects the expression of protein:
- Ifng, Il10 (PMID 18396377)
- Th, Tubb3 (PMID 19460635)
- Pomc (PMID 7816191)
- Slc2a1 (PMID 16902764)
- Vim (PMID 22142741)

Valproic Acid results in increased phosphorylation of protein:
- Mapk1, Mapk3, Mapk8, Mapk9 (PMID 23378038)
- Akt1, Mtor (PMID 35254616)

Valproic Acid results in decreased activity of protein:
- Cat, Ctsa (PMID 28988495)
- F3 (PMID 25304967)
- Gsr (PMID 25504687)
- Pon1 (PMID 34309930)
- Sod1 (PMID 35543257)

Valproic Acid results in decreased methylation of promoter:
- Wnt1, Wnt2 (PMID 20734317)
- Slc1a2 (PMID 19924110)

Valproic Acid analog results in increased expression of mRNA:
- Hoxa1 (PMID 16989981)

Valproic Acid results in decreased cleavage of protein:
- Parp1 (PMID 34420476)

Valproic Acid affects the expression of mRNA:
- RT1-Bb (PMID 17202759)

Interactions in context:
- Valproic Acid inhibits the reaction [Methamphetamine results in decreased expression of AANAT mRNA] (PMID 19149911)
- [Carbon Tetrachloride co-treated with Valproic Acid] affects the expression of ABCC2 mRNA (PMID 17617793)
- Vitamin B 6 inhibits the reaction [Valproic Acid results in increased activity of ACHE protein] (PMID 34309959)
- Valproic Acid inhibits the reaction [Thioacetamide results in increased expression of ACTA2 protein] (PMID 24812151)
- [Thioctic Acid co-treated with Valproic Acid] results in decreased activity of ADA protein (PMID 32662911)
- Vitamin B 6 inhibits the reaction [Valproic Acid results in increased activity of ADA protein] (PMID 34309959)
- Valproic Acid promotes the reaction [Mechlorethamine results in increased expression of AGTR1A mRNA] (PMID 28184907)
- AKAP5 protein modified form results in decreased susceptibility to Valproic Acid (PMID 26348896)
- Silymarin inhibits the reaction [Valproic Acid results in increased activity of ALPL protein] (PMID 35543257)
- syringic acid inhibits the reaction [Valproic Acid results in increased activity of ALPL protein] (PMID 35543257)
- Valproic Acid promotes the reaction [Mechlorethamine results in increased expression of APOE mRNA] (PMID 28184907)
- Valproic Acid inhibits the reaction [Methamphetamine results in increased expression of ARG2 mRNA] (PMID 19149911)
- Valproic Acid inhibits the reaction [Methamphetamine results in increased expression of BAX protein] (PMID 19149911)
- Valproic Acid inhibits the reaction [Methamphetamine results in decreased expression of BCL2 protein] (PMID 19149911)
- Valproic Acid inhibits the reaction [Oxygen deficiency results in increased expression of BCL2 protein] (PMID 22711276)
- [Valproic Acid co-treated with Serotonin] results in increased expression of BDNF mRNA (PMID 19360904)
- Valproic Acid inhibits the reaction [Dextroamphetamine results in decreased expression of BDNF protein] (PMID 16460767)
- Valproic Acid inhibits the reaction [Methamphetamine results in increased expression of CAR5B mRNA] (PMID 19149911)
- caffeic acid inhibits the reaction [Valproic Acid results in increased expression of CASP3 protein] (PMID 29968957)
- [Valproic Acid co-treated with Vitamin U] results in increased cleavage of CASP3 protein (PMID 34420476)
- Valproic Acid inhibits the reaction [Methamphetamine results in increased expression of CASP4 mRNA] (PMID 19149911)
- Cysteine inhibits the reaction [Valproic Acid results in decreased activity of CAT protein] (PMID 28988495)
- Silymarin inhibits the reaction [Valproic Acid results in decreased activity of CAT protein] (PMID 35543257)
- syringic acid inhibits the reaction [Valproic Acid results in decreased activity of CAT protein] (PMID 35543257)
- syringic acid inhibits the reaction [Valproic Acid results in decreased expression of CAT protein] (PMID 37357844)
- Thioctic Acid inhibits the reaction [Valproic Acid results in decreased activity of CAT protein] (PMID 32662911)
- Valproic Acid inhibits the reaction [Ouabain results in decreased activity of CAT protein] (PMID 20627318)
- Vitamin U inhibits the reaction [Valproic Acid results in decreased activity of CAT protein] (PMID 34420476)
- Valproic Acid inhibits the reaction [Mechlorethamine results in increased expression of CCR2 mRNA] (PMID 28184907)
- [Valproic Acid co-treated with Oxygen deficiency] results in increased expression of CDKN1A protein (PMID 22711276)
- CREB1 protein affects the reaction [Valproic Acid results in increased expression of TH mRNA] (PMID 18976638)
- Valproic Acid inhibits the reaction [Dextroamphetamine results in decreased activity of CS protein] (PMID 17367908)
- Cysteine inhibits the reaction [Valproic Acid results in decreased activity of CTSA protein] (PMID 28988495)
- Valproic Acid inhibits the reaction [Mechlorethamine results in increased expression of CX3CR1 mRNA] (PMID 28184907)
- Valproic Acid inhibits the reaction [Methamphetamine results in decreased expression of CYP27A1 mRNA] (PMID 19149911)
- Vitamin A inhibits the reaction [Valproic Acid results in increased expression of DHH mRNA] (PMID 35594946)
- Valproic Acid inhibits the reaction [Methamphetamine results in decreased expression of DLST mRNA] (PMID 19149911)
- Edaravone inhibits the reaction [Valproic Acid results in decreased activity of F3 protein] (PMID 25304967)
- Valproic Acid inhibits the reaction [Kainic Acid results in increased expression of FOS protein] (PMID 8417141)
- Valproic Acid inhibits the reaction [Methamphetamine results in increased expression of GABPA mRNA] (PMID 19149911)
- Finasteride inhibits the reaction [Valproic Acid results in increased expression of GFAP mRNA] (PMID 19360904)
- Finasteride inhibits the reaction [Valproic Acid results in increased expression of GFAP protein] (PMID 19360904)
- Valproic Acid inhibits the reaction [Methamphetamine results in decreased expression of GLS mRNA] (PMID 19149911)
- Silymarin inhibits the reaction [Valproic Acid results in increased activity of GOT1 protein] (PMID 35543257)
- syringic acid inhibits the reaction [Valproic Acid results in increased activity of GOT1 protein] (PMID 35543257)
- Valproic Acid inhibits the reaction [Methamphetamine results in decreased expression of GOT2 mRNA] (PMID 19149911)
- Silymarin inhibits the reaction [Valproic Acid results in increased activity of GPT protein] (PMID 35543257)
- syringic acid inhibits the reaction [Valproic Acid results in increased activity of GPT protein] (PMID 35543257)
- Valproic Acid inhibits the reaction [Methamphetamine results in decreased expression of GPT mRNA] (PMID 19149911)
- Valproic Acid inhibits the reaction [Thioacetamide results in increased expression of GPT protein] (PMID 24812151)
- Vitamin U inhibits the reaction [Valproic Acid results in decreased activity of GSR protein] (PMID 25504687, 34420476)
- Valproic Acid inhibits the reaction [Methamphetamine results in decreased expression of GSTA3 mRNA] (PMID 19149911)
- Valproic Acid inhibits the reaction [Oxygen deficiency results in increased expression of HDAC1 protein] (PMID 22711276)
- Valproic Acid inhibits the reaction [Mechlorethamine results in increased expression of HDAC2 protein] (PMID 28184907)
- caffeic acid inhibits the reaction [Valproic Acid results in increased expression of HES1 mRNA] (PMID 29968957)
- Valproic Acid inhibits the reaction [Mechlorethamine results in increased expression of HMOX1 protein] (PMID 28184907)
- Valproic Acid inhibits the reaction [Methamphetamine results in increased expression of HSPA9 mRNA] (PMID 19149911)
- caffeic acid inhibits the reaction [Valproic Acid results in increased expression of IFNG protein] (PMID 29968957)
- Valproic Acid promotes the reaction [Mechlorethamine results in increased expression of IL10 mRNA] (PMID 28184907)
- Valproic Acid inhibits the reaction [Mechlorethamine results in increased expression of IL12B mRNA] (PMID 28184907)
- [Valproic Acid co-treated with Vitamin U] results in increased expression of IL1B protein (PMID 34420476)
- Valproic Acid inhibits the reaction [Sodium Chloride, Dietary results in increased expression of IL1B mRNA] (PMID 28693025)
- Lithium Chloride inhibits the reaction [Valproic Acid results in increased expression of IL6 protein] (PMID 36535311)
- Silymarin inhibits the reaction [Valproic Acid results in increased expression of IL6 mRNA] (PMID 35543257)
- syringic acid inhibits the reaction [Valproic Acid results in increased expression of IL6 mRNA] (PMID 35543257)
- syringic acid inhibits the reaction [Valproic Acid results in increased expression of IL6 protein] (PMID 37357844)
- Valproic Acid inhibits the reaction [Sodium Chloride, Dietary results in increased expression of IL6 mRNA] (PMID 28693025)
- Valproic Acid inhibits the reaction [TAC1 protein results in increased expression of IL6 mRNA] (PMID 12807426)
- Valproic Acid inhibits the reaction [TAC1 protein results in increased secretion of IL6 protein] (PMID 12807426)
- Valproic Acid inhibits the reaction [Methamphetamine results in decreased expression of INHA mRNA] (PMID 19149911)
- Valproic Acid inhibits the reaction [Kainic Acid results in increased expression of JUN protein] (PMID 8417141)
- Valproic Acid inhibits the reaction [Tetrachlorodibenzodioxin results in decreased expression of LHB mRNA] (PMID 22493514)
- Valproic Acid inhibits the reaction [Tetrachlorodibenzodioxin results in decreased expression of LHB protein] (PMID 22493514)
- Silymarin inhibits the reaction [Valproic Acid results in increased expression of MAPK9 mRNA] (PMID 35543257)
- syringic acid inhibits the reaction [Valproic Acid results in increased expression of MAPK9 mRNA] (PMID 35543257)
- Resveratrol inhibits the reaction [Valproic Acid results in increased expression of MIR134 mRNA] (PMID 29510222)
